ACAT1: pathway-derived functional interactions
Reactome functional interaction network. Organism: Homo sapiens.

- ACAT1 acts on [catalysis] IDH2.
- ACAT1 is functionally linked, without direction, to [same complex, shared input] CLPP, CLPX, LONP1.